SAM regulon
Clostridium bolteae ATCC BAA-613, RegPrecise 3

Biological process: Methionine biosynthesis
Effector: S-adenosylmethionine
Regulator family: RF00162
Regulog: SAM - Clostridiaceae
Regulator type: RNA regulatory element
Size: 1 genes in 1 operons
Method: comparative genomics reconstruction; positions are relative to the first gene's start codon

Regulated operons:
Operon metK
  Element: TCCCTTATTCAGAGT... at -215 (score 46)
  metK (CLOBOL_06841): S-adenosylmethionine synthetase (EC 2.5.1.6)
